Reaction: CTP + Molybdopterin + MocA <-> Enzyme-ligand complex (SABIO-RK)

Also curated for: Escherichia coli EC 2.7.7.76 molybdenum cofactor cytidylyltransferase (PMID 19542235).